Fatty Acids, Nonesterified
Drosophila melanogaster, Comparative Toxicogenomics Database, MeSH D005230

Effects on cell and tissue processes:
- [Atrazine affects fatty acid homeostasis] which results in increased abundance of Fatty Acids, Nonesterified (PMID 31319158)
- [Dichlorvos affects fatty acid homeostasis] which results in increased abundance of Fatty Acids, Nonesterified (PMID 31319158)
- SOD2 inhibits the reaction [[Atrazine affects fatty acid homeostasis] which results in increased abundance of Fatty Acids, Nonesterified] (PMID 31319158)
